# GCR1 regulon (part 3 of 5)

Organism: Saccharomyces cerevisiae S288c
Source: YEASTRACT+
Targets: 6260 genes: 225 with DNA binding evidence, 6236 with expression evidence, 201 with both
Sign: positive means that the factor raises the gene's expression

HMLALPHA1, YCL065W, CHA1, VAC17, MRC1, KRR1, FYV5, MIC10, PRD1, PEX34, KAR4, SPB1, PBN1, LRE1, APA1, KTA1, SPS22, POF1, EMC1, YCL046W, MGR1, PDI1, YCL041C, YCL042W, GLK1,
GID7, ATG22, SRO9, GFD2, GRX1, LSB5, MXR2, STE50, RRP7, HIS4, BIK1, RNQ1, FUS1, HBN1, FRM2, AGP1, YCL023C, KCC4, YCL021W-A, LEU2, NFS1, DCC1, BUD3, SGF29, ILV6,
STP22, CWH36, LDB16, PGS1, YCL002C, RER1, YCL001W-A, YCL001W-B, YCR001W, CDC10, MRPL32, YCP4, CIT2, YCR006C, DFP3, SAT4, RVS161, ADY2, ADP1, PGK1, YCR013C, POL4, CTO1, RBP95, CWH43,
SRD1, YCR018C-A, MAK32, PET18, MAK31, HTL1, HSP30, YCR022C, YCR023C, SLM5, PMP1, YCR025C, NPP1, RHB1, FEN2, RIM1, SYP1, RPS14A, BPH1, SNT1, ELO2, RRP43, RBK1, PHO87, BUD5,
YCR038W-A, MATALPHA2, MATALPHA1, YCR041W, TAF2, YCR043C, PER1, RRT12, IMG1, BUD23, YCR049C, ARE1, RSC6, THR4, CTR86, PWP2, YIH1, TAH1, TVS1, YCR064C, BUD31, HCM1, RAD18, SED4, ATG15,
CPR4, IMG2, RSA4, SSK22, SOL2, ERS1, FUB1, PAT1, PTC6, SRB8, AHC2, TRX3, YCR085W, CSM1, YCR087W, YCR087C-A, ABP1, FIG2, YCR090C, KIN82, MSH3, CDC39, CDC50, OCA4, HMRA2,
HMRA1, YCR097W-A, GIT1, YCR099C, EMA35, YCR101C, YCR102W-A, PAU3, ADH7, AAD3, COS7, YDL247W-A, MPH2, SOR2, HXT15, THI13, AAD4, YDL242W, YDL241W, YDL240C-A, LRG1, ADY3, GUD1, AIM6, PHO13,
YPD1, GYP7, MFG1, OST4, BRE4, PTP1, SSB1, YDL228C, HO, GCS1, SHS1, WHI4, HBT1, YDL221W, CDC13, DTD1, YDL218W, TIM22, RRI1, GDH2, PRR2, NOP6, SHR3, YDL211C, UGA4,
CWC2, NHP2, GLE1, YCX1, HEM3, RTN2, ACK1, MRPL11, TRM8, MGT1, GGC1, ASF2, YDL196W, SEC31, SNF3, NUS1, ARF1, RPL35A, UFD2, RBS1, PPH22, YDL187C, YDL186W, YDL185C-A, VMA1,
RPL41A, MRX19, INH1, AIT1, PCL9, DLD2, YDL177C, GID12, AIR2, DLD1, PAR32, YDL172C, GLT1, UGA3, UGX2, SFA1, NRP1, FAP7, CDC36, CDC9, YDL163W, ENT1, DHH1, YDL159W-A, STE7,
YDL158C, DMO2, CMR1, CLB3, MSH5, SAS10, YDL152W, BUD30, RPC53, ATG9, NOP14, RPN5, LDB17, COP1, YDL144C, CCT4, CRD1, BPL1, RPO21, SCM3, RGT2, ARF2, RPL35B, RDI1, PPH21,
RPL41B, SRF1, CDC53, STF1, RPP1B, YDL129W, VCX1, PCL2, CDC48, HNT1, YDL124W, SNA4, UBP1, EXP1, YFH1, HEM25, YDL118W, CYK3, NUP84, IWR1, YDL114W-A, YDL114W, ATG20, TRM3, RRP42,
TMA17, YDL109C, KIN28, MSS2, PHO2, NSE4, QRI7, QRI1, POL3, GET3, BUG1, SNU23, RPN6, YDL096C, PMT1, YDL094C, PMT5, SRP14, UBX3, RAM1, NUR1, ASM4, LUC7, YDL086W, YDL085C-A,
NDE2, SUB2, RPS16B, RPL13A, RPP1A, THI3, MRK1, MDH3, VAM6, RXT3, RPL31A, AHK1, YET3, YDL071C, BDF2, CBS1, YDL068W, COX9, IDP1, PEX19, UBC9, SYO1, YDL062W, RPS29B, TSR1,
RAD59, USO1, YDL057W, MBP1, PSA1, MCH1, PBP4, SLC1, LHP1, YDL050C, KNH1, STP4, SIT4, NPC2, MRP10, FAD1, MTF2, PRP11, SIR2, YDL041W, NAT1, PRM7, YDL038C, BSC1, PUS9,
GPR1, YDL034W, SLM3, YDL032W, DBP10, PRP9, ARP2, MPS1, MRX9, YDL026W, RTK1, DIA3, YDL023C, GPD1, GPM2, RPN4, OSH2, ERP3, CDC7, YDL016C, TSC13, NOP1, SLX5, YDL012C, YDL011C,
GRX6, YDL009C, APC11, RPT2, PTC1, MED2, ATP16, MCD1, RMD1, NTH1, YRB1, RCR2, RAD57, MAF1, SOK1, TRP1, YDR008C, GAL3, YDR010C, SNQ2, RPL4B, PSF1, RAD61, YDR015C, DAD1,
KCS1, MLG1, GCV1, DAS2, FAL1, ATG31, SES1, FYV1, RPS11A, NSI1, VPS54, REG1, YDR029W, RAD28, MIX14, PST2, MRH1, LYS14, YDR034C-A, CPP3, ARO3, EHD3, KRS1, ENA5, ENA2,
ENA1, RSM10, YDR042C, NRG1, HEM13, RPC11, BAP3, HEM12, YDR048C, VMS1, TPI1, DET1, DBF4, YDR053W, CDC34, PST1, EMC10, YOS9, TGL2, UBC5, MAK21, YDR061W, LCB2, AIM7, RPS13,
RRG1, RTR2, OCA6, DOS2, DOA4, FMP16, PAA1, IPT1, SNF11, TPS2, PPH3, RAD55, SED1, SHU2, PET100, TFB5, VPS41, PDC2, STN1, RRP8, TVP23, AFR1, SSS1, RRP1, SLU7,
VTC5, ILT1, RLI1, UBC13, DNF2, YDR094W, YDR095C, GIS1, MSH6, GRX3, BMH2, TVP15, ARX1, YDR102C, STE5, SPO71, TMS1, ARP10, TMN2, TRS85, YDR109C, FOB1, ALT2, YDR112W, PDS1,
YDR114C, MRX14, MRPL1, TMA64, APC4, VBA4, TRM1, DPB4, KIN1, INO2, YDR124W, ECM18, SWF1, ARO1, MTC5, SAC6, FIN1, YDR131C, MRX16, YDR133C, CCW22, YCF1, VPS61, RGP1, HPR1,
RUB1, MTQ2, DOP1, PEX7, SAN1, MKC7, TAF12, SWI5, EKI1, KGD2, YDR149C, NUM1, CTH1, GIR2, ENT5, YDR154C, CPR1, RPA14, YDR157W, HOM2, SAC3, SSY1, ACL4, NBP2, CWC15,
SEC1, TRM82, SEC5, TAF10, CDC37, STB3, SEC7, HSP42, SUP35, ARG82, HMO1, RSM24, NGG1, UBC1, SDH4, CSN9, NVJ3, SCC2, SAS4, CDC1, PLP1, ATC1, UPS3, SND1, YDR187C,
CCT6, SLY1, RVB1, HST4, NUP42, YDR193W, MSS116, REF2, CAB5, CBS2, RKM2, YDR199W, VPS64, SPC19, RAV2, YDR203W, COQ4, MSC2, EBS1, UME6, MSS4, YDR209C, CPP2, GCD6, TCP1,
UPC2, AHA1, YDR215C, RAD9, SPR28, MFB1, YDR220C, GTB1, YDR222W, CRF1, HTB1, HTA1, ADK1, SIR4, PCF11, IVY1, YDR230W, COX20, HEM1, RTN1, LYS4, PRP42, FMN1, MRPL7, SEC26,
YDR239C, SNU56, BUD26, AMD2, PRP28, PEX5, MNN10, TRS23, VHS1, YDR248C, YDR249C, YDR250C, PAM1, BTT1, MET32, CHL4, RMD5, CTA1, RKM4, HSP78, YAP6, SWM1, EXG2, YDR262W, DIN7,
AKR1, PEX10, HEL2, CIA1, MSW1, YDR269C, CCC2, YDR271C, GLO2, DON1, YDR274C, TLD1, PMP3, MTH1, YDR278C, RNH202, RRP45, PHM6, MRX10, GCN2, DPP1, ZIP1, MGP12, INM2, NSE3,
RTT103, YDR290W, HRQ1, SRP101, SSD1, DPL1, HDA2, MHR1, SUR2, ATP5, BFR2, PRO1, CFT1, GPI11, RSC3, CPR5, HNT2, PFU1, PMT7, SRB7, GIC2, SUM1, TFB1, SSF2, PIB1,
RAD34, IPK1, OMS1, HIM1, MCM21, YFT2, SWA2, DAD4, ASP1, MRPL35, TIM11, PEP7, UTP4, YCG1, YSP2, YDR327W, SKP1, PEX3, UBX5, GPI8, IRC3, RQC1, SWR1, MSN5, MRX8,
MRPS28, YDR338C, FCF1, YDR340W, YDR341C, HXT7, HXT6, YDR344C, HXT3, SVF1, MRP1, PAL1, YPS7, ATP22, SBE2, YPQ2, TRR1, TRP4, YDR355C, SPC110, CNL1, GGA1, EAF1, YDR360W, BCP1,
TFC6, ESC2, SEM1, CDC40, ESF1, MOR1, KEI1, YPR1, XRS2, DXO1, CTS2, VPS74, FRQ1, PHO92, BCS1, ARH1, ATP17, LSM6, RGA2, SDH6, ARO10, YRA1, COI1, RPP2B, NKP1,
ATO3, EFT2, MUS81, CIN10, RVS167, SAC7, UBA2, IAT4, SPT3, SHE9, RPT3, SXM1, YDR396W, NCB2, UTP5, HPT1, URH1, YDR401W, DIT2, DIT1, RPB7, MRP20, PDR15, TRS120, ADE8,
SIZ1, STE14, DFM1, RRP17, YDR413C, ERD1, YDR415C, SYF1, YDR417C, RPL12B, RAD30, HKR1, ARO80, SIP1, CAD1, DYN2, SNX41, YDR426C, RPN9, BNA7, TIF35, CYM1, YDR431W, NPL3, YDR433W,
GPI17, PPM1, PPZ2, GPI19, THI74, DOT1, APT2, YDR442W, SSN2, YDR444W, YDR445C, ECM11, RPS17B, ADA2, UTP6, RPS18A, YHP1, PPN1, TSA2, GUK1, YDR455C, NHX1, TOM1, HEH2, PFA5,
TFB3, MFA1, MRPL28, STP1, SPP41, RMT2, PKH3, YDR467C, TLG1, SDC1, UGO1, RPL27B, TRS31, PRP3, YDR474C, JIP4, YDR476C, SNF1, SNM1, PEX29, DIG2, PHO8, CWC21, KRE2, VPS52,
VPS72, VPS60, RIB3, SLD5, PKH1, YDR491C, IZH1, MZM1, RSM28, VPS3, PUF6, ITR1, SEC20, LCD1, RPL37B, PLM2, SAM2, LPP1, SPG3, PSP1, GMC1, GIN4, GNP1, YDR509W, SMT3,
SDH7, EMI1, GRX2, YDR514C, SLF1, GRH1, EUG1, FPR2, URC2, YDR521W, SPS2, SPS1, AGE1, API2, SNA2, YDR526C, RBA50, HLR1, QCR7, APA2, CAB1, KRE28, HSP31, FIT1, YDR535C,
STL1, YDR537C, PAD1, FDC1, IRC4, YDR541C, PAU10, YDR543C, YDR544C, YRF1-1, YEL077C, YEL075W-A, YEL075C, YEL074W, YEL073C, RMD6, DLD3, DSF1, HXT13, YEL068C, YEL067C, HPA3, SIT1, AVT2, CAN1,
NPR2, CIN8, PRB1, SOM1, HHY1, PCM1, SDD1, HAT2, POL5, RPL12A, MAK10, AFG1, VMA8, PAU2, TCA17, FRD1, GLY1, YEL045C, IES6, GTA1, GDA1, YEF1, UTR2, CYC7, UTR4,
RAD23, ANP1, UTR5, HYP2, MTC7, MCM3, SPF1, ECM10, BUD16, YEL028W, VMA3, SNU13, YEL025C, RIP1, YEL023C, GEA2, URA3, TIM9, PXP1, MMS21, EAF5, PMP2, GTT3, NPP2, EDC3,
YEL014C, VAC8, UBC8, GLC3, YEL010W, GCN4, YEL008W, MIT1, YEA6, YEA4, GIM4, WBP1, IRC22, MNN1, NOP16, PMI40, FMP52, YND1, NUG1, PAC2, TMA20, SEC3, NTF2, YER010C, TIR1,
PRE1, PRP22, HEM14, BUD25, BIM1, AFG3, SPC25, ISC1, SBH2, GPA2, RPN3, SRB4, PRO3, YAT2, GCD11, CHO1, GAL83, MIG3, SMB1, CHZ1, FIR1, ZRG8, YER034W, EDC2, ARB1,
PHM8, KRE29, HVG1, YER039C-A, GLN3, YEN1, MXR1, SAH1, ERG28, MEI4, ACA1, SPO73, SAP1, CAJ1, ISD11, TPA1, RSM18, JHD1, HOM3, PIC2, HIS1, FCY2, RPL34A, HMF1, PET117,
PCL6, FCY21, FCY22, CEM1, GPP2, THO1, VHR2, ICL1, RRT13, YER066C-A, RGI1, MOT2, ARG56, RNR1, TDA2, ALD5, RPS24A, YOS1, PTP3, YER076C, MRX1, ICP55, YER079W, AIM9, SER3,
UTP7, GET2, YER084W, LDM1, ILV1, AIM10, SBH1, DOT6, PTC2, TRP2, MET6, YER091C-A, IES5, TSC11, AIM11, PUP3, RAD51, SHC1, YER097W, UBP9, PRS2, UBC6, AST2, RPS8B, SSA4,
RTT105, NUP157, MAM1, GLE2, FLO8, KAP123, SWI4, LSM4, TMN3, BOI2, SPR6, SLX8, RPL23B, SHO1, AVT6, YER119C-A, SCS2, YER121W, GLO3, YCK3, DSE1, NSA2, LCP5, VFA1, SAK1,
COM2, RPS26B, PMD1, GLC7, YER134C, YER135C, GDI1, YER137C, RTR1, EMP65, COX15, MAG1, DDI1, FTR1, LSM5, SCC4, SPT15, PEA2, SPI1, UBP3, YER152C, PET122, OXA1, BEM2, MYG1,
COG3, YER158C, BUR6, SPT2, RAD4, GCG1, CHD1, PAB1, DNF1, BCK2, CCA1, RPH1, ADK2, RAD3, BRR2, RAD24, GRX4, TMT1, ECM32, BMH1, PDA1, DMC1, ISC10, YER181C, FMP10,
FAU1, TOG1, PUG1, YER186C, YER187W, YER188W, YER189W, YRF1-2, YFL068W, YFL067W, YFL066C, YFL065C, YFL064C, YFL063W, COS4, DDI3, SNO3, SNZ3, THI5, AAD16, AAD6, AGP3, AQY3, DAK2, ZNF1,
YFL051C, ALR2, SWP82, EMP47, RGD2, FMP32, SEC53, OTU1, LAM5, FET5, YFL040W, ACT1, YPT1, TUB2, RPO41, MOB2, RPL22B, MIL1, RIM15, YFL032W, HAC1, AGX1, CAK1, CAF16, GYP8,
STE2, BST1, EPL1, BUD27, FRS2, GAT1, PAU5, YFL019C, LPD1, SMX2, GNA1, MDJ1, YFL015C, HSP12, YFL012W-A, IES1, YFL012W, HXT10, AUA1, WWM1, CDC4, BLM10, YFL006W, SEC4, VTC2,
MSH4, SPB4, DEG1, LOC1, NIC96, YPI1, RPN11, SAD1, YFR006W, YFH7, FAR7, GCN20, UBP6, MIC19, DCV1, YFR012W-A, IOC3, CMK1, GSY1, AIP5, IGD1, YFR018C, FAB1, CSS2, ATG18,
ROG3, PES4, LSB3, HIS2, ULI1, ECO1, CDC14, PTR3, MET10, SMC2, RPL2A, RRT5, RPL29, QCR6, PHO4, YFR035C, CDC26, RSC8, IRC5, OSW7, SAP155, ERJ5, KEG1, IRC6, DUG1,
MRX20, CNN1, BNA6, RMD8, KGD4, PRE4, RET2, RPN12, HXK1, YFR054C, YFR056C, IRC7, YFR057W, COS12, YGL262W, PAU11, YGL260W, YPS5, YGL258W-A, VEL1, MNT2, ADH4, ZRT1, FZF1, HXK2,
RTG2, HFM1, RMR1, ZIP2, PDE1, BRR6, RAI1, GUS1, RTF1, TAD1, KAP114, YGL239C, CSE1, HAP2, MTO1, YGL235W, ADE57, SEC15, TAN1, EMC4, YGL230C, SAP4, SHE10, VID30, OST5,
MTC3, VRG4, SDT1, COG1, EDC1, NIF3, BOL2, MDM34, YGL218W, YGL217C, KIP3, CLG1, YGL214W, SKI8, VAM7, NCS6, YPT32, MIG2, SIP2, SPT16, CHC1, POX1, YGL204C, KEX1, ARO8,
MCM6, EMP24, YGL199C, YIP4, MDS3, DSD1, GCN1, YGL193C, IME4, COX13, CDC55, RPS26A, COX4, TPN1, YGL185C, STR3, MND1, YGL182C, GTS1, ATG1, TOS3, MPT5, YGL177W, YGL176C, SAE2,
BUD13, XRN1, NUP49, ROK1, SPO74, SUA5, HUR1, PMR1, CUP2, YGL165C, YRB30, RAD54, SUT1, YIP5, AIM14, YGL159W, RCK1, ARI1, AMS1, CDC43, LYS5, PEX14, YGL152C, NUT1, INO80,
YGL149W, ARO2, RPL9A, RRT6, TIP20, ROG1, MRF1, GPI10, HUL5, YGL140C, FLC3, YGL138C, SEC27, MRM2, RPL1B, PCL10, ITC1, YGL132W, SNT2, CEG1, RSM23, CWC23, SOH1, SCS3, MET13,
MON1, RPS2, NAB2, GPG1, PRP43, COQ8, YGL118C, ARO5, CDC20, SNF4, YGL114W, SLD3, TAF6, NSA1, CUE3, YGL109W, YGL108C, RMD9, MLC1, ARC1, VPS73, RPL28, YGL102C, YGK1, SEH1,
LSG1, USE1, SRM1, TOS8, VPS45, PAN2, SPC105, NUP145, NBP35, LIF1, MF(ALPHA)2, YGL088W, MMS2, MAD1, LCL3, GUP1, SCY1, MIY3, YGL081W, MPC1, KXD1, DBP3, HNM1, RPL7A, MPS2,
YGL074C, HSF1, YGL072C, AFT1, RPB9, YGL069C, MNP1, NPY1, SGF73, ALG2, MRH4, PUS2, PYC1, DUO1, YBP2, PKP2, RAD6, GEP7, SDS23, OLE1, ERV14, PRM8, YGL052W, MST27, TYW3,
TIF4632, RPT6, ALG13, RIM8, RNA15, DST1, YGL042C, YGL041C, HEM2, YGL039W, OCH1, PNC1, VIR1, MIG1, YGL034C, HOP2, RPL24A, RPL30, CGR1, SCW11, CWH41, TRP5, PGD1, YGL024W, PIB2,
STT3, ALK1, GET1, CKB1, JAC1, ATE1, KAP122, BIL2, PUF4, PDR1, ERG4, SCL1, MPO1, LEU1, PMA1, BRP1, PMC1, COG7, RPN14, CDH1, ERP6, ERG26, EFM5, SWC4, CUL3,
PEX31, TFG2, PRP18, ECT1, STF2, SEC9, NMA2, YGR011W, MCY1, SNU71, MSB2, EAT1, YGR016W, YGR017W, YGR018C, UGA1, VMA7, DPC29, YGR022C, MTL1, THG1, YGR025W, YGR026W, RPS25A, MSP1,
ERV1, POP6, IMO32, GSC2, TIM21, RPL26B, YGR035C, CAX4, ACB1, ORM1, YGR039W, KSS1, BUD9, MTE1, NQM1, RME1, YGR045C, TAM41, TFC4, UFD1, SCM4, YGR050C, YGR051C, FMP48, MCO32,
YGR054W, MUP1, RSC1, LST7, PEF1, SPR3, ERG25, ADE6, COX18, SPT4, YGR064W, VHT1, GID10, YGR067C, ART5, YGR069W, ROM1, ENV11, UPF3, YGR073C, SMD1, PRP38, MRPL25, PEX8, PAC10,
YGR079W, TWF1, SLX9, TOM20, GCD2, MRP13, RPL11B, PIL1, PDC6, CTT1, NNF2, UTP22, PRP31, DBF2, DRN1, VAS1, RRP46, TPC1, ASK10, ESP1, TEL2, MDR1, PCP1, GTF1, NOP7,
SRB5, VMA21, VOA1, YGR107W, CLB1, CLB6, CLD1, YGR111W, SHY1, DAM1, YGR114C, YGR115C, SPT6, YGR117C, RPS23A, NUP57, COG2, MEP1, YGR122W, YGR122C-A, PPT1, ASN2, VSB1, YGR126W, YGR127W,
UTP8, SYF2, YGR130C, FHN1, PHB1, PEX4, CAF130, PRE9, LSB1, YGR137W, TPO2, YGR139W, CBF2, VPS62, BTN2, SKN1, THI4, ENP2, ECL1, NAT2, RPL24B, GPC1, CCM1, YGR151C, RSR1,
YGR153W, GTO1, CYS4, PTI1, CHO2, MTR3, NSR1, YGR160W, RTS3, TIF4631, GTR2, YGR164W, MRPS35, TRS65, CLC1, PEX35, PUS6, PSD2, MSM1, YIP1, RBG2, CBP4, ERG1, YGR176W, ATF2,
PBP1, OKP1, RNR4, TIM13, YGR182C, QCR9, UBR1, TYS1, TFG1, HGH1, BUB1, CRH1, YGR190C, HIP1, TDH3, PDX1, XKS1, SKI6, FYV8, SNG1, YPP1, PMT6, ELP2, YGR201C, PCT1,
YCH1, ADE3, TDA10, MVB12, CIR1, SER2, TRX2, YGR210C, ZPR1, SLI1, RTA1, RPS0A, RSM27, GPI1, CCH1, CRM1, YGR219W, MRPL9, TOS2, PET54, HSV2, AZR1, AMA1, YGR226C, DIE2,
YGR228W, BNS1, PHB2, NAS6, PHO81, YHB1, MIC26, SPG1, YGR237C, KEL2, PEX21, PFK1, YAP1802, YGR242W, MPC3, LSC2, SDA1, BRF1, CPD1, SOL4, MGA1, RIE1, NOP19, GCN5, PUP2,
ENO1, COQ6, GND2, MTM1, RAD2, YGR259C, TNA1, APL6, BUD32, SAY1, MES1, YGR265W, YGR266W, FOL2, HUA1, YGR269W, SLH1, EFG1, YGR272C, YGR273C, TAF1, RTT102, RNH70, CAB4, CWC22,
SCW4, PXR1, YOR1, BGL2, UPA1, ERV29, ZUO1, BIO2, IMA1, MAL13, MAL11, YGR290W, YGR291C, MAL12, YGR293C, PAU12, COS6, YRF1-3, YHL050C, YHL049C, COS8, ARN2, PAU13, PXP3, DFP4,
ECM34, YHL042W, YHL041W, ARN1, EFM1, CBP2, YHL037C, MUP3, VMR1, SBP1, RPL8A, GUT1, GOS1, ECM29, OCA5, WSC4, RIM101, YHL026C, SNF6, RIM4, NPR3, SPO11, AIM17, OPI1, APM2,
MCO14, YHL017W, DUR3, RPS20, YLF2, OTU2, YHL012W, PRS3, ETP1, YAP3, YHL008C, STE20, SHU1, YHL005C, MRP4, LAG1, HSE1, RPL14B, OSH7, QCR10, LEU5, TCD1, NEM1, GPA1, TIM10,
STP2, ERG11, SOD2, TDA3, RPL27A, DIA4, VPS29, ARD1, SPO13, YSC84, YSC83, ARG4, DED81, RPS27B, ECM12, YHR022C, MYO1, MAS2, THR1, VMA16, RPN1, DAP2, YHI9, SLT2, RRM3,
ERC1, YHR033W, NEL1, BRL1, PUT2, RRF1, MSC7, VMA10, BCD1, SRB2, NCP1, DOG2, DOG1, DDE1, INM1, YHK8, FSH1, YHR049C-A, SMF2, COX6, CIC1, CUP1-1, YHR054C, CUP1-2, RSC30,
CPR2, MED6, FYV4, VMA22, GIC1, RPP1, PAN5, SSZ1, RRP3, SSF1, HTD2, DYS1, RRP4, TRM5, PCL5, ERG7, NOP10, OSH3, QNS1, PPE1, PTC7, NMD2, YHR078W, IRE1, SAE3,
LAM4, LRP1, KSP1, SAM35, STE12, IPI1, NAM8, RTC3, RPF1, GAR1, YNG2, MSR1, HXT4, AHT1, HXT1, YHR095W, HXT5, PAL2, SFB3, TRA1, GEP4, BIG1, KIC1, SBE22, GRE3,
YPT35, TRR2, CDC12, GGA2, CTM1, ERP5, UBA4, YHR112C, APE4, BZZ1, DMA1, COX23, TOM71, ORC6, SET1, MSH1, LSM12, CIA2, EPT1, NDT80, YHR125W, ANS1, YHS7, FUR1, ARP1,
YHR130C, YHR131C, ECM14, IGO2, NSG1, WSS1, YCK1, SPL2, ARO9, YHR138C, SPS100, YHR139C-A, YHR140W, RPL42B, CHS7, DSE2, RPC10, DCD1, YHR145C, CRP1, MRPL6, IMP3, SKG6, PEX28, MTC6,
SPO12, SPO16, RTT107, LAM1, LIN1, REC104, KEL1, TDA11, PEX18, YAP1801, MPC2, SOL3, DNA2, PRP8, CDC23, THP2, MTG2, DBP8, NMD3, ATG7, SPC97, YHR173C, ENO2, CTR2, FMO1,
ROF1, STB5, YHR180W, SVP26, RGD3, GND1, SSP1, PFS1, KOG1, IKI1, GPI16, PTH1, ERG9, CTF8, LNP1, EGD2, MDM31, NVJ1, UTP9, RIX1, AIM18, AIM46, RPN10, PPX1, RPS4B,
MNL1, SCH9, SKN7, SET5, BAT1, CRG1, YHR210C, FLO5, YHR212C, YHR213W, YHR214W, YHR214W-A, PHO12, IMD2, YHR217C, YHR218W, YHR219W, YIL177C, PAU14, YIL175W, YIL174W, VTH1, IMA3, CSS1, YIL168W,
SDL1, SOA1, YIL165C, NIT1, YIL163C, SUC2, SMU2, POT1, BNR1, AIM20, COA1, UBP7, GUT2, RRD1, VPR1, ESL1, MCM10, MLP2, RPL40A, SLN1, ATG32, PAN6, NDC80, SSL2, CCT2,
YIL141W, AXL2, REV7, TPM2, TMA108, OM45, VHS2, FLX1, RPL16A, CSM2, FKH1, ASG1, TAO3, MET18, RRT14, STH1, KGD1, AYR1, SIM1, POG1, QDR2, QDR1, RPI1, RHO3, PRM5,
HIS5, NUP159, POR2, SDP1, HOS4, COX5B, HPM1, SEC24, YIL108W, PFK26, MOB1, SLM1, SHQ1, DPH1, YIL102C, XBP1, YIL100W, SGA1, FMC1, BMT5, PRK1, LYS12, RSM25, YIL092W, UTP25,
ICE2, YIL089W, AVT7, AIM19, YIL086C, KTR7, SDS3, CAB2, AIR1, THS1, RCI37, SEC28, RPN2, SER33, SPO22, HOP1, PCI8, MAM33, SEC6, YIL067C, RNR3, FIS1, EFM4, YRB2, ARC15,
SNP1, YIL060W, YIL059C, YIL058W, RGI2, VHR1, YIL055C, YIL054W, GPP1, RPL34B, MMF1, PCL7, DFG10, NEO1, SYG1, MET30, PIG2, AGE2, CBR1, PKP1, GVP36, APQ12, TED1, NOT3, PRM2,
CST6, CKA1, CAP2, BCY1, YIL032C, ULP2, SSM4, EMA17, YIL028W, EMC5, IRR1, YIL025C, ATG45, YKE4, TIM44, RPB3, HIS6, FAF1, RPL2B, VID28, SNL1, BAR1, YIL014C-A, MNT3, PDR11,
YIL012W, TIR3, DOT5, EST3, FAA3, URM1, NAS2, YIA6, EPS1, BET1, CFD1, INP51, YIL001W, SGN1, MPH1, AIM21, DJP1, IST3, PAN1, EGH1, PRI1, MSL1, DSN1, STS1, SQT1,
GAT4, VLD1, RPR2, YIR016W, MET28, YAP5, FLO11, YIR020C, SEC11, DAL81, INA22, MND2, YVH1, DAL1, DAL4, DAL2, DCG1, DAL7, DAL3, MGA2, LYS1, NRE1, IRC24, HYR1, GTT1,
YPS6, YIR040C, PAU15, YIR042C, YIR043C, YIR044C, YJL225C, PAU1, VTH2, IMA4, YJL220W, HXT9, YJL218W, REE1, IMA5, YJL215C, HXT8, YJL213W, OPT1, YJL211C, PEX2, CBP1, NUC1, LAA1, YJL206C,
NCE101, RCY1, PRP21, YJL202C, ECM25, ACO2, MBB1, PHO90, UBP12, ELO1, YJL195C, CDC6, YJL193W, SOP4, RPS14B, RPS22A, RPL39, BUD19, SWE1, MNN5, ATG36, GON7, MNN11, YJL182C, RBH1,
ATP12, PFD1, ATG27, RPL17B, SWI3, YJL175W, KRE9, RFA3, CPS1, TOH1, ASG7, YJL169W, SET2, ERG20, QCR8, HAL5, TPK1, YJL163C, JJJ2, FMP33, PIR5, HSP150, CIS3, FAR1, YJL156W-A,
SSY5, FBP26, VPS35, INO1, YJL152W, SNA3, YJL150W, DAS1, RPA34, SMT1, IDS2, SFH5, ROQ1, TIM17, IRC9, YAK1, RPB4, YUR1, TIF2, GLG2, RPS21B, YJL135W, LCB3, MRS3, YJL132W,
AIM23, URA2, TRK1, PBS2, YJL127W-A, SPT10, NIT2, GCD14, LSM1, MTC1, ALB1, RPE1, YJL120W, YJL119C, YJL118W, PHO86, NCA3, ASF1, MDV1, CCT7, GZF3, UTP10, PRM10, YJL107C, IME2,
SET4, PAM16, GSM1, MEF2, GSH1, LSB6, CHS6, SAP185, PHS1, MRPL49, BCK1, YJL028W, YJL027C, RNR2, RRN7, APS3, PET130, YJL022W, BBC1, MPS3, YJL017W, TPH3, YJL015C, CCT3, MAD3,
YJL012C-A, VTC4, RPC17, NOP9, YJL009W, CCT8, YJL007C, CTK2, CYR1, SYS1, OST1, PRE3, AVT1, MPP10, MRX12, SAG1, APL1, POL31, SUI2, MHO1, TDH2, MET3, SPC1, CAL4, PEX39,
GPI14, TMA22, YJR015W, ILV3, ESS1, YJR018W, TES1, YJR020W, REC107, LSM8, YJR023C, MDE1, BNA1, RBH2, GEA1, CPR7, RAV1, PET191, RAD26, HUL4, YJR037W, YJR038C, MLO127, GEF1, URB2,
POL32, VPS55, SSC1, TAH11, ANB1, UTR1, ISY1, OSM1, RAD7, BFA1, KCH1, HIT1, YJR056C, CDC8, APS2, PTK2, CBF1, MNN14, NTA1, RPA12, CCT5, ARP3, TOR1, YAE1, RFC2,
HAM1, LIA1, YJR071W, NPA3, OPI3, MOG1, HOC1, CDC11, MIR1, BNA2, YJR079W, AIM24, EAF6, ACF4, YJR084W, TMH11, STE18, YJR087W, EMC2, BIR1, GRR1, JSN1, BUD4, FIP1, IME1,
RPL43B, SFC1, YJR096W, JJJ3, YJR098C, YUH1, AIM25, RSM26, VPS25, URA8, SOD1, ADO1, ECM27, LIH1, ABM1, CPA2, YMR1, PXP2, NNF1, RSM7, YJR114W, YJR115W, TDA4, STE24, ILM1,
JHD2, DMO1, ATP2, IBA57, RPS5, YJR124C, ENT3, VPS70, RSF2, YJR128W, EFM3, STR2, MNS1, NMD5, XPT1, SGM1, MCM22, TIM8, TTI2, MET5, IML1, HIR3, IPA1, YJR142W, PMT4,
MGM101, RPS4A, YJR146W, HMS2, BAT2, YJR149W, DAN1, DAN4, DAL5, PGU1, YJR154W, AAD10, THI11, YJR157W, HXT16, SOR1, MPH3, COS5, YJR162C, YKL225W, PAU16, YKL223W, YKL222C, MCH2, FRE2,
COS9, SRY1, JEN1, URA1, OXP1, YRA2, DOA1, SAC1, TRP3, UBA1, STE6, EMC3, ADD66, LOS1, EAP1, TOR2, YKL202W, MNN4, PTK1, PEX1, YKT6, MIA40, MST1, SDS22, ACP1,
DPH2, CNB1, HYM1, PXA2, FAT3, MTR2, ASH1, SPE1, LOT5, FAS1, PRS1, RPL17A, COY1, STE3, YKL177W, LST4, ZRT3, TPO5, SNU114, EBP2, NNK1, MRPL38, YKL169C, KKQ8, MRP49,
TPK3, YKL165C-A, MCD4, PIR1, PIR3, YKL162C-A, YKL162C, KDX1, ELF1, RCN1, APE2, RPS27A, RSM22, SRP102, YKL153W, GPM1, NNR2, MCR1, DBR1, SDH1, YKL147C, AVT3, RPT1, RPC25, LTV1,
MRP8, SDH3, TGL1, CTK1, MRPL31, CMC1, YKL136W, APL2, OCT1, RCI50, RMA1, YKL131W, SHE2, MYO3, PMU1, PGM1, YPK1, RRN3, SSH4, YKL123W, SRP21, DGR2, OAC1, VPH2, YKL118W,
SBA1, PRR1, YKL115C, APN1, RAD27, ABF1, YKL111C, KTI12, HAP4, SLD2, YKL107W, YKL106C-A, AAT1, SEG2, GFA1, APE1, YKL102C, HSL1, YPF1, UTP11, MTC2, YKL097C, CWP2, CWP1, YJU2,
YJU3, MBR1, BUD2, YKL091C, CUE2, MIF2, CAB3, CYT2, SRX1, MDH1, HOT13, YKL083W, RRP14, TEF4, VMA5, SMY1, DHR2, PSG1, YKL076C, AAN1, MUD2, LHS1, STB6, OSI1, YKL070W,
YKL069W, NUP100, YNK1, YKL066W, YET1, MNR2, YKL063C, MSN4, BLI1, FBA1, MPE1, TOA2, NUP120, TMA19, OAR1, DEF1, MDM35, YKL053W, ASK1, SFK1, LPX2, CSE4, ELM1, ANR2, DCW1,
PRI2, MMO1, PHD1, SPC42, VPS24, NFU1, PTM1, RGT1, AIM26, YKL036C, UGP1, TUL1, YKL033W-A, TTI1, IXR1, YKL031W, YKL030W, MAE1, TFA1, TCD2, GPX1, URA6, SKA1, CDC16, MAK11,
SPT23, RAM2, MFI2, SWD2, HCS1, PUT3, URB1, ARC19, PRP40, CCE1, UFD4, MRT4, LAC1, CAP1, SFT1, RPL14A, BYE1, AUR1, MRP17, DID4, MET14, VPS1, PAP1, OSH6, ECM9,
YKR005C, MRPL13, MEH1, RSC4, FOX2, TOF2, FPT1, YKR012C, PRY2, YPT52, YKR015C, MIC60, HEL1, YKR018C, IRS4, VPS51, ALY1, NTR2, RQT4, DBP7, RPC37, GCN3, BCH2, SAP190, SET3,
GMH1, SPO14, YKR032W, YKR033C, DAL80, DID2, CAF4, SPC34, KAE1, GAP1, YKR040C, YKR041W, UTH1, SHB17, UIP5, YKR045C, PLN1, YKR047W, NAP1, FMP46, TRK2, HFL1, MRS4, YSR3, DYN1,
RHO4, TRM2, RPS21A, GLG1, TIF1, UTP30, KTR2, TFA2, LAS1, OAF3, PAM17, CCP1, GPT2, BET3, MET1, YKR070W, DRE2, SIS2, YKR073C, AIM29, YKR075C, ECM4, MSA2, VPS501, TRZ1,
MTD1, RPF2, NUP133, DAD2, HBS1, MRPL20, PRP16, OMA1, TVP38, TGL4, PXL1, SRL3, SRP40, PTR2, RPL40B, MLP1, ESL2, PCK1, UBP11, BAS1, SKG1, SIR1, FLO10, VBA5, GEX2,
YLL067C, YLL066C, YLL065W, PAU18, AYT1, MHT1, MMP1, GTT2, YLL059C, HSU1, JLP1, YLL056C, YCT1, YLL054C, YLL053C, AQY2, FRE6, COF1, LDB18, YBT1, RNP1, RPL8B, FPS1, ATG10, SDH2,
VPS13, UBI4, YLL037W, PRP19, GRC3, RIX7, IRC19, YLL032C, GPI13, RRT7, FRA1, TPO1, ISA1, HSP104, PAU17, SSA2, POM33, HIF1, SPA2, YLL020C, KNS1, COX19, DPS1, BPT1, EMC6,
PUF3, YEH1, SOF1, PSR1, COX17, DRS1, LMO1, MMM1, SPO75, ORC3, SFI1, RTT109, DNM1, YLR001C, NOC3, CMS1, THI73, SSL1, SSK1, NSE1, PAM18, RLP24, TEN1, LOT6, YLR012C,
GAT3, PPR1, BRE2, PML1, MEU1, POM34, PSR2, YEH2, IRC25, SDO1, IZH3, UBR2, SNF7, SED5, AAT2, ADE16, RPL15A, YLR030W, YLR031W, RAD5, RSC58, SMF3, MLH2, YLR036C, PAU23,
COX12, RIC1, AFB1, YLR041W, NFG1, TRX1, PDC1, STU2, YLR046C, FRE8, RPS0B, MLO50, EMA19, FCF2, IES3, NRS1, OSW2, SPT8, ERG3, MNL2, SHM2, REX2, FRS1, RPL22A, BUD28,
BMT6, PER33, SND2, SPC3, PET309, FYV7, MEF1, XYL2, RGR1, LAM6, RFU1, BUD20, RPL10, YLR076C, FMP25, BOS1, SIC1, EMP46, EMP70, RAX2, ARP6, SMC4, CSF1, GAA1, ALT1,
XDJ1, GEP5, SUL2, NYV1, GIS3, IOC2, KIN2, HRT3, CHA4, ICT1, MIM2, ERG27, YLR101C, APC9, CDC45, LCL2, SEN2, REA1, REX3, YLR108C, AHP1, CCW12, YLR111W, YLR112W, HOG1,
AVL9, CFT2, MSL5, CLF1, TML25, SRN2, YPS1, YPS3, YLR122C, YLR123C, YLR124W, YLR125W, YLR126C, APC2, DCN1, DIP2, ZRT2, ACE2, USB1, CKI1, PDC5, SLX4, TIS11, RKM5, NHA1,
SLS1, YLR140W, RRN5, PUT1, DPH6, ACF2, RMP1, SPE4, SMD3, PEP3, GID11, YLR149C-A, STM1, PCD1, YLR152C, ACS2, RNH203, ASP3-1, YLR156W, ASP3-2, ASP3-3, YLR159W, ASP3-4, YLR161W, YLR162W,
MAS1, SHH4, PUS5, SEC10, RPS31, UPS2, YLR169W, APS1, YLR171W, DPH5, TAG1, IDP2, CBF5, RFX1, YLR177W, TFS1, YLR179C, SAM1, VTA1, SWI6, TOS4, YLR184W, RPL37A, EMG1, SKG3,
MDL1, ATG26, MMR1, PEX13, HCR1, UPS1, NCW2, NMT1, PWP1, NOP56, YLR198C, PBA1, YKE2, COQ9, YLR202C, MSS51, QRI5, HMX1, ENT2, HRD3, SEC13, PNP1, CLB4, ATG38, TUB4,
CRR1, FRE1, CDC123, CPR6, YLR217W, COA4, MSC3, CCC1, RSA3, UTP13, IFH1, UCC1, YLR225C, BUR2, ADY4, ECM22, CDC42, YLR230W, BNA5, YLR232W, EST1, TOP3, YLR235C, YLR236C, THI7,
FAR10, LIP2, VPS34, CSC1, ARV1, GPN3, MAP1, CDD1, ERF2, IRC20, RCK2, YEF3, SSP120, SYM1, YLR252W, CQD2, NDL1, YLR255C, HAP1, YLR257W, GSY2, HSP60, LCB5, VPS63, YPT6,
TMA7, RED1, RPS28B, NEJ1, PDR8, BOP2, SEC22, YLR269C, DCS1, CMG1, YCS4, PIG1, MCM5, SMD2, DBP9, YSH1, YLR278C, YLR279W, YLR280C, RSO55, YLR282C, PUT7, ECI1, NNT1, CTS1,
YLR287C, RPS30A, MEC3, GUF1, COQ11, GCD7, SEC72, GSP1, YLR294C, ATP14, YLR296W, YLR297W, YHC1, ECM38, EXG1, HRI1, YLR302C, MET17, ACO1, STT4, UBC12, CDA1, CDA2, IMH1, CDC25,
YLR311C, ATG39, MRPL15, SPH1, CDC3, NKP2, TAD3, YLR317W, EST2, BUD6, MMS22, SFH1, VPS65, CWC24, PEX30, RPL38, YLR326W, TMA10, NMA1, REC102, CHS5, JIP3, MID2, RPS25B, YLR334C,
NUP2, SGD1, VRP1, YLR338W, YLR339C, RPP0, SPO77, FKS1, GAS2, RPL26A, YLR345W, CIS1, KAP95, DIC1, YLR349W, ORM2, NIT3, LUG1, BUD8, TAL1, ILV5, ATG33, RSC2, YLR358C, ADE13,
VPS38, DCR2, STE11, NMD4, GRX8, YLR365W, YLR366W, RPS22B, MDM30, SSQ1, ARC18, ROM2, ELO3, VID22, YLR374C, STP3, PSY3, FBP1, SEC61, YLR379W, CSR1, CTF3, NAM2, SMC6, IKI3,
SWC7, VAC14, REH1, RPS29A, STE23, CCW14, ART10, ATP10, CST9, COX8, VPS33, AFG2, SKI2, BDF1, YLR400W, DUS3, YLR402W, SFP1, SEI1, DUS4, RPL31B, GAG1, BLS1, UTP21, VIP1,
CTR3, BER1, INA1, PUN1, YLR415C, YLR416C, VPS36, CDC73, YLR419W, URA4, RPN13, DCK1, ATG17, SPP382, TUS1, TDA5, MAG2, YLR428C, CRN1, SEN1, ATG23, IMD3, CNA1, TSR2, ECM30,
DIF1, CAR2, LSM3, MRPL4, SEC39, RPS1A, SIR3, ECM7, YLR444C, GMC2, NGK1, VMA6, FPR4, LEU3, SST2, FMP27, PDP3, YLR456W, NBP1, YLR458W, GAB1, YLR460C, PAU4, YLR462W, YLR463C,
YLR464W, YLR465C, YRF1-4, YML133C, COS3, YML131W, ERO1, COX14, MSC1, RSC9, ERG13, PGA3, TUB3, PHO84, YML122C, GTR1, NDI1, YML119W, NGL3, NAB6, YML116W-A, ATR1, VAN1, TAF8, DAT1,
CTK3, BUL2, COQ5, ZDS2, YML108W, PML39, URA5, SEC65, MDM1, NUP188, CAC2, YML101C-A, CUE4, TSL1, YML099W-A, ARG81, TAF13, VPS9, YML096W, RAD10, YML094C-A, GIM5, UTP14, PRE8, RPM2,
YML090W, YML089C, UFO1, AIM33, ALO1, TUB1, YML084W, YML083C, YML082W, ATP18, TDA9, DUS1, CFF1, CPR3, BET5, WAR1, HMG1, FPR3, RPL6A, TCB3, COG8, DAK1, POB3, ITT1, ERV41,
SMA2, ORC1, TEM1, RPS1B, MFT1, PIF1, OGG1, NTE1, HUG1, SML1, YML057C-A, CMP2, IMD4, SPC2, CYB2, YML053C, SUR7, GAL80, AIM32, RSE1, GSF2, YML047W-A, PRM6, PRP39, RRN11,
CAT2, VPS71, YMD8, LFT1, CGI121, AMD1, SRC1, RAD52, NDC1, RCF1, USA1, TSA1, YOX1, RPS18B, YML6, RPS17A, NSE5, APT1, UNG1, CVM2, OST6, YML018C, PSP2, PPZ1, TAF11,
TRM9, UBX2, YML012C-A, ERV25, RAD33, SPT5, YML009W-B, YML009C-A, MRPL39, ERG6, MIN4, YAP1, GIS4, TRM12, GLO1, YML003W, VRL1, YPT7, CDC5, MIX17, AIM34, MVP1, TAF4, PLB2, YMR007W,
PLB1, ADI1, ANY1, HXT2, CLU1, SEC59, YMR013W-A, BUD22, ERG5, SOK2, SPO20, PEX9, STB4, FMS1, MAC1, UBC7, MSS1, MRPL3, CSI1, PEX12, YMR027W, TAP42, FAR8, RSF1, EIS1,
YMR031W-A, HOF1, ARP9, RCH1, IMP2, MIH1, MSN2, CCS1, SUB1, YET2, ARA2, ARG80, MCM1, IOC4, YMR046W-A, NUP116, CSM3, ERB1, FAR3, YMR052C-A, STB2, STV1, BUB2, AAC1, YMR057C,
FET3, SEN15, SAM37, RNA14, ARG7, RIM9, AEP1, KAR5, SOV1, UBX4, AVO2, NAT4, MOT3, TVP18, ABF2, IRC21, SDD2, RCO1, YMR075C-A, PDS5, VPS20, CTF18, SEC14, NAM7, ISF1,
YMR082C, ADH3, YMR084W, YMR085W, SEG1, YMR086C-A, PDL32, VBA1, YTA12, YMR090W, NPL6, AIP1, UTP15, CTF13, SNO1, SNZ1, MTG1, ATP25, YMR099C, MUB1, SRT1, LAF1, YMR103C, YPK2, PGM2,
YKU80, SPG4, ILV2, MYO5, HFD1, EUC1, MED11, FOL3, YMR114C, MGR3, ASC1, SPC24, SHH3, ASI1, YMR119W-A, ADE17, RPL15B, PKR1, EPO1, STO1, DLT1, SAS2, ECM16, POM152, DPI35,
RRB1, JLP2, REC114, ERG29, GID8, YMR135W-A, GAT2, PSO2, CIN4, RIM11, SIP5, YMR141C, RPL13B, RPS16A, FDO1, NDE1, TIF34, LDO45, LDO16, SWP1, YIM2, YIM1, NUP53, YMR153C-A, RIM13,
YMR155W, TPP1, AIM36, MRPS8, YMR158C-A, ATG16, CVM1, HLJ1, DNF3, INP2, MSS11, PAH1, MME1, MLH1, CEP3, ALD3, ALD2, EAR1, HOT1, YMR172C-A, DDR48, YMR173W-A, PAI3, SIP18, ECM5,
MMT1, FPY1, SPT21, CTL1, YMR181C, RGM1, SSO2, ADD37, RTP1, HSC82, YMR187C, MRPS17, GCV2, SGS1, SPG5, GYL1, MRPL24, YMR193C-A, RPL36A, YMR194C-A, ICY1, YMR196W, VTI1, CIK1, CLN1,
ROT1, RAD14, ERG2, TOM40, INP1, YMR206W, HFA1, ERG12, YMR209C, MGL2, DML1, EFR3, CEF1, SCJ1, GAS3, SKY1, GUA1, TRS130, ESC1, ERG8, FMP42, FSH2, UBP8, MRE11, MRPL44,
ORA1, TAF7, MTF1, RRP5, RPS10B, PEP5, FUS2, TRI1, RNH1, RNA1, TAF9, BCH1, DFG5, RNT1, CUS1, YHM2, RPL20A, ZRC1, ADG3, COA6, YMR245W, FAA4, RKR1, GAD1, GTO3,
HOR7, MLO1, YMR253C, YMR254C, GFD1, COX7, PET111, ROY1, TRM732, TIF11, TPS3, YMR262W, SAP30, CUE1, YMR265C, RSN1, PPA2, PRP24, TMA23, RRN9, URA10, SCS7, ZDS1, RCE1, BUL1,
DSK2, FCP1, PRM15, ATR2, CAT8, GPI12, AEP2, RIT1, YKU70, NGL2, MRPL33, DSS1, HSH155, ABZ2, HAS1, YMR290W-A, GOT1, HER2, JNM1, YMR294W-A, GSR1, LCB1, PRC1, LIP1, DYN3,
ADE4, ATM1, YME2, ADH2, UBP15, SCW10, FKS3, YMR306C-A, GAS1, PSE1, ELP6, TGL3, PRE5, YMR315W, DIA1, YMR316C-A, YMR316C-B, YMR317W, ADH6, FET4, YMR320W, YMR321C, SNO4, ERR3, YMR324C,
PAU19, YMR326C, YRF1-6, YNL337W, COS1, DDI2, SNO2, SNZ2, THI12, AAD14, RPD3, PEX6, MDJ2, EGT2, PFA3, FIG4, YNL324W, LEM3, KRE1, VNX1, ABH1, YNL319W, HXT14, PFS2, PHA2,
ATP11, DAL82, EMW1, RFA2, SKP2, ZIM17, STB1, KRI1, MCK1, MRPS18, BXI1, YPT11, YNL303W, RPS19B, RPL18B, TOS6, TRF5, CLA4, MON2, YNL296W, MRX6, RIM21, MSB3, PUS4, MID1,
RFC3, PCL1, CAF40, SEC21, CUS2, YNL285W, MRPL10, WSC2, POP3, HCH1, ERG24, PRM1, CAF120, MET2, YNL276C, BOR1, GOR1, TOF1, SEC2, BNI1, ALP1, BSC4, LYP1, PIK1, YNL266W,
IST1, PDR17, YIF1, POL2, ORC5, LTO1, ATX1, DSL1, SIP3, FOL1, GIS2, RTC4, TEX1, MRPL17, NRD1, RAD50, MPA43, RPA49, CRS1, VPS75, CWC25, SUI1, SLA2, ATG2, ZWF1,
NAR1, LAP3, KEX2, YTP1, SIN4, YNL235C, YNL234W, BNI4, CSL4, PDR16, ELA1, URE2, YNL228W, JJJ1, YNL226W, CNM67, SQS1, ATG4, SSU72, POP1, ADE12, ALG9, MGS1, PPN2, RAP1,
IES2, PEX17, RRG9, VID27, MRX7, MER1, SSB2, YNL208W, RIO2, RTT106, YNL205C, SPS18, YNL203C, SPS19, PSY2, NNR1, GCR2, YNL198C, WHI3, SLZ1, YNL195C, YNL194C, YNL193W, CHS1, DUG3,
YNL190W, SRP1, KAR1, SWT21, UBP10, MRPL19, YNL184C, NPR1, IPI3, PBR1, RHO5, YNL179C, RPS3, TDA7, NOP13, YNL174W, MDG1, APC1, YNL171C, YNL170W, PSD1, FMP41, SKO1, BNI5, YNL165W,
IBD2, RIA1, YNL162W-A, RPL42A, CBK1, YGP1, ASI2, PGA1, IGO1, NSG2, CUZ1, YCK2, GIM3, INN1, RPC31, YNL150W, PGA2, ALF1, LSM7, YNL146W, MFA2, MPF1, YNL143C, MEP2, AAH1,
YNL140C, THO2, SRV2, NAM9, EAF7, FPR1, YNL134C, FYV6, KRE33, TOM22, CPT1, NRK1, TEP1, FAR11, SPC98, ESBP6, NAF1, NMA111, MRP35, TOM70, YNL120C, NCS2, DCP2, MLS1, DMA2,
YNL115C, YNL114C, RPC19, DBP2, CYB5, NOP15, YNL109W, YNL108C, YAF9, INP52, YNL105W, LEU4, MET4, AVT4, MIC27, OCA1, RAS2, RPS7B, YNL095C, APP1, YPT53, YNL092W, NST1, RHO2, YNL089C,
TOP2, TCB2, SNN1, MKT1, END3, SAL1, PMS1, SWS2, EOS1, TPM1, NIS1, APJ1, MKS1, IMP4, RNH201, LAT1, TOM7, RPL16B, FKH2, YNL067W-A, RPL9B, SUN4, AQR1, YDJ1, MTQ1,
GCD10, NOP2, ARP5, YNL058C, YNL057W, OCA2, POR1, VAC7, MSG5, COX5A, COG5, SNI445, SFB2, ALG11, SLM2, YNL046W, LAP2, YIP3, YNL043C, BOP3, COG6, YNL040W, BDP1, GPI15, IDH1,
NCE103, BCL1, YNL034W, YNL033W, SIW14, HHT2, HHF2, KTR5, YNL028W, CRZ1, SAM50, SSN8, EFM6, FAP1, RCM1, HDA1, ARK1, YNL019C, YNL018C, YNL017C, PUB1, PBI2, HEF3, YNL013C, SPO1,
YNL011C, PYP1, IDP3, ASI3, SIS1, LST8, MRP7, HRB1, PET8, RLP7, DOM34, CIT1, YNR001W-A, ATO2, RPC34, SWM2, YNR005C, VPS27, ATG3, LRO1, NRM1, CSE2, PRP2, URK1, PHO91,
YNR014W, SMM1, TIM23, RCF2, ARE2, ATP23, YNR021W, MRPL50, SNF12, MPP6, YNR025C, SEC12, BUD17, CPR8, ZNG1, ALG12, SSK2, PPG1, HUB1, ABZ1, SOL1, EGO4, ARC35, MRPS12, RSM19,
DBP6, ZRG17, MRX15, COQ2, MVD1, PET494, TRM112, FPK1, YNR048W, MSO1, LYS9, BRE5, NOG2, ESF2, HOL1, BIO5, BIO4, BIO3, MNT4, FRE4, YNR061C, PUL3, PUL4, YNR064C, YNR065C,
YNR066C, DSE4, YNR068C, BSC5, PDR18, YNR071C, HXT17, MAN2, AIF1, COS10, PAU6, YNR077C, YOL166C, AAD15, BDS1, YOL163W, YOL162W, PAU20, YOL160W, YOL159C-A, CSS3, ENB1, IMA2, HXT11, HPF1,
ZPS1, YOL153C, FRE7, GRE2, YOL150C, DCP1, SPT20, PEX11, PSF3, CTR9, NOP8, RIB4, RRP40, PPM2, ARG8, CDC33, RTC1, BSC6, PFK27, MED7, YOL134C, HRT1, GAS4, YOL131W, ALR1,
VPS68, YGK3, RPL25, MDH2, TRM13, TRM11, HRP1, SMF1, RPS19A, RPL18A, MCH4, RRI2, MSN1, PAP2, PTH4, SKM1, MSB4, MDY2, SHR5, ZEO1, INO4, YOL107W, YOL106W, WSC3, NDJ1,

Systematic name: YPL075W
Product: transcription regulator GCR1
